glycyl-tRNA(Gly) + acetyl-CoA = N-acetylglycyl-tRNA(Gly) + CoA + H(+)
Rhea reaction RHEA:81867

Participants:
- glycyl-tRNA(Gly): GENERIC:9683; reactive part 3'-glycyladenylyl group (CHEBI:78522)
- acetyl-CoA [acetyl-CoA(4−)]: CHEBI:57288; formula C23H34N7O17P3S, charge -4; SMILES CC(=O)SCCNC(=O)CCNC(=O)[C@H](O)C(C)(C)COP(=O)([O-])OP(=O)([O-])OC[C@H]1O[C@@H](n2cnc3c(N)ncnc32)[C@H](O)[C@@H]1OP(=O)([O-])[O-]
- N-acetylglycyl-tRNA(Gly): GENERIC:19766; reactive part 3'-N-acetylglycyladenylyl residue (CHEBI:232036)
- CoA [coenzyme A(4−)]: CHEBI:57287; formula C21H32N7O16P3S, charge -4; SMILES CC(C)(COP(=O)([O-])OP(=O)([O-])OC[C@H]1O[C@@H](n2cnc3c(N)ncnc32)[C@H](O)[C@@H]1OP(=O)([O-])[O-])[C@@H](O)C(=O)NCCC(=O)NCCS
- H(+) [hydron]: CHEBI:15378; formula H, charge 1; SMILES [H+]
Reaction SMILES (left to right): *P(=O)([O-])OC[C@H]1O[C@@H](N2C=NC3=C(N)N=CN=C32)[C@H](O)[C@@H]1OC(=O)C[NH3+].CC(=O)SCCNC(=O)CCNC(=O)[C@H](O)C(C)(C)COP(=O)([O-])OP(=O)([O-])OC[C@H]1O[C@@H](N2C=NC3=C2N=CN=C3N)[C@H](O)[C@@H]1OP(=O)([O-])[O-]>>*P(=O)([O-])OC[C@H]1O[C@@H](N2C=NC3=C(N)N=CN=C32)[C@H](O)[C@@H]1OC(=O)CNC(C)=O.CC(C)(COP(=O)([O-])OP(=O)([O-])OC[C@H]1O[C@@H](N2C=NC3=C2N=CN=C3N)[C@H](O)[C@@H]1OP(=O)([O-])[O-])[C@@H](O)C(=O)NCCC(=O)NCCS.[H+]
Status: approved, chemically balanced.
Specific form of: L-alpha-aminoacyl-tRNA + acetyl-CoA = N-acetyl-L-alpha-aminoacyl-tRNA + CoA + H(+) (RHEA:82059)

Enzymes curated in Swiss-Prot (6 proteins, 4 organisms):
- Mycobacterium tuberculosis (strain ATCC 25618 / H37Rv): tacT, tRNA-acetylating toxin (I6XA42; experimental; PMID:35638832)
- Salmonella enteritidis: tacT2, tRNA-acetylating toxin 2 (P0DXX5; experimental; PMID:29777131)
- Salmonella typhimurium (strain 14028s / SGSC 2262): tacT3, tRNA-acetylating toxin 3 (A0A0F6B5X4; experimental; PMID:29777131, PMID:35609997); tacT1, tRNA-acetylating toxin 1 (A0A0F6B8D8; experimental; PMID:29777131); tacT2, tRNA-acetylating toxin 2 (A0A0F6BAH9; experimental; PMID:29777131)
- Salmonella typhimurium (strain LT2 / SGSC1412 / ATCC 700720): tacT1, tRNA-acetylating toxin 1 (Q8ZL98; experimental; PMID:34936863)

Literature: PMID:29777131, PMID:34936863, PMID:35638832
